Organism: Homo sapiens

Ligands in cell-cell communication lists:
1. RSPO1 (R-spondin-1): listed by CellPhoneDB v5, ICELLNET v2; Signaling by R-spondin; ligand-receptor; Wnt pathway; PMID 17804805
2. 1,00 DKK: listed by ICELLNET v2; Wnt pathway; PMID 29925589
3. 2,00 DKK: listed by ICELLNET v2; Wnt pathway; PMID 29925589
4. 4,00 DKK: listed by ICELLNET v2; Wnt pathway; PMID 29925589
5. DKK1 (Dickkopf-related protein 1): listed by CellPhoneDB v5; Signaling by WNT inhibition; ligand-receptor; inhibitory; PMID 27524201

Receptor: KREMEN1+LRP6